NMD3 (Homo sapiens): relations recorded in Comparative Toxicogenomics Database

NMD3 is affected by 2-methylcholine [PMID 21179406]; Arsenic [PMID 18414638]; FR900359 [PMID 37730182]; N(alpha)-methyl-L-tryptophan [PMID 31054353]; Resveratrol [PMID 23557933]; bisphenol A [PMID 31601247]; cadmium atom [PMID 35301059, 37325564]; caffeine [PMID 35688186]; cisplatin [PMID 27392435]; copper(II) sulfate [PMID 19549813]; cyclosporin A [PMID 25562108]; dicrotophos [PMID 28302478]; doxorubicin [PMID 29803840]; hydralazine [PMID 17183730]; hydrogen peroxide [PMID 18951874, 21179406, 23410634]; ivermectin [PMID 32959892]; leflunomide [PMID 28988120]; menadione [PMID 23410634]; phenobarbital [PMID 19159669]; potassium chromate [PMID 22714537]; quercetin [PMID 35688186]; ribonucleotide; silicon dioxide [PMID 25895662]; sodium arsenite [PMID 30528433]; tert-butyl hydroperoxide [PMID 23410634].
NMD3 is affected by testosterone [PMID 33359661]; valproic acid [PMID 17183730, 23179753].